A KEGG ortholog group

## Functional classification
KEGG Orthology (KO) > Brite Hierarchies > Protein families: genetic information processing > Transcription factors
KEGG Orthology (KO) > Brite Hierarchies > Protein families: signaling and cellular processes > Nuclear receptors
Transcription factors > Eukaryotic type > Zinc finger > Cys4 hepatocyte nuclear factor 4-like
Nuclear receptors > 2. Hepatocyte nuclear factor 4 like > 2A. Hepatocyte nuclear factor 4 receptor

Name of this ortholog: hepatocyte nuclear factor 4-beta
KEGG ortholog K08542
Symbol: NR2A3, HNF4B

## Genes in model organisms
Danio rerio (zebrafish): hnf4b

## References
Handschin C et al. Species-specific mechanisms for cholesterol 7alpha-hydroxylase (CYP7A1) regulation by drugs and bile acids. Arch Biochem Biophys 434:75-85 (2005) PMID:15629111
